Reaction catalysed:
- AMP + H2O + H(+) = IMP + NH4(+)
- ADP + H2O + H(+) = IDP + NH4(+)
- ATP + H2O + H(+) = ITP + NH4(+)
Rhea reactions: ADP + H2O + H(+) = IDP + NH4(+) (RHEA:12741); ATP + H2O + H(+) = ITP + NH4(+) (RHEA:13037); AMP + H2O + H(+) = IMP + NH4(+) (RHEA:14777)

This is EC 3.5.4.17, adenosine-phosphate deaminase.
Class: Hydrolases (EC 3.-.-.-) > Acting on carbon-nitrogen bonds, other than peptide bonds (EC 3.5.-.-) > In cyclic amidines (EC 3.5.4.-)
Comments:
- Acts on AMP, ADP, ATP, NAD(+) and adenosine, in decreasing order of activity.
- The bacterial enzyme can also accept the deoxy derivatives (cf. EC 3.5.4.6).
